3-hydroxyquinaldyl-ACP (cpd36497) in ModelSEED biochemistry

formula C24H30N4O10PR2S, charge -1; SMILES *[NH2+][C@@H](COP(=O)([O-])OCC(C)(C)[C@@H](O)C(=O)NCCC(=O)NCCSC(=O)c1nc2ccccc2cc1O)C(*)=O

Synonyms: a 3-hydroxyquinaldyl-[aryl-carrier protein]

MetaCyc 3-hydroxyquinaldyl-ACP

Formed in:
- ACP + 3-hydroxyquinaldate adenylate <=> AMP + H+ + 3-hydroxyquinaldyl-ACP (rxn43328)
Consumed in:
- 2 ATP + Glycine + L-Cysteine + 3-hydroxyquinaldyl-ACP <=> 2 PPi + 2 AMP + H+ + HQA-D-Cys-Gly-NRPS (rxn45607)